# Hmgcr (3-hydroxy-3-methylglutaryl-CoA reductase)

Organism: Rattus norvegicus
Source: PhosphoSitePlus regulatory sites

Modified sites with a known effect (1):
- S871 phosphorylation: SHMVHNRsKINLQDL | function: enzymatic activity, inhibited | PMID 2369897

Protein type: EC 1.1.1.34; Endoplasmic reticulum; Membrane protein, integral; Membrane protein, multi-pass; Motility/polarity/chemotaxis; Oxidoreductase; Secondary Metabolites Metabolism - terpenoid backbone biosynthesis
UniProt: P51639
